ENTPD1 (Homo sapiens): relations recorded in Comparative Toxicogenomics Database
Pathway Commons computed the links between genes from records about chemicals. Many just mean that two genes share a chemical or a treatment in the cited papers.

ENTPD1 controls expression of IL6 [PMID 24793913].
ENTPD1 has its expression controlled by F2; HIF1A [PMID 27899277]; NOG [PMID 27188386]; TGFB1 [PMID 27783946].
ENTPD1 is affected by 17beta-estradiol [PMID 19619570, 21185374, 31614463]; 2,3,7,8-tetrachlorodibenzodioxine [PMID 17101203, 19619570, 27783946, 32109520]; 5-azacytidine [PMID 20823114]; 5-fluorouracil [PMID 19219653]; Arsenic [PMID 25304211]; N(alpha)-methyl-L-tryptophan [PMID 31054353]; Vitamin E [PMID 19244175]; aflatoxin B1 [PMID 30157460]; all-trans-retinoic acid [PMID 33167477]; alvespimycin [PMID 27899277]; aristolochic acid A [PMID 33212167]; benzo[a]pyrene [PMID 27901495]; bisphenol A [PMID 29275510, 31601247]; cerivastatin [PMID 12067895]; cisplatin [PMID 27392435]; cobalt dichloride [PMID 27899277]; cytarabine [PMID 19194470]; deguelin [PMID 27899277]; dioxygen [PMID 23437309, 27899277]; dorsomorphin [PMID 27188386]; entinostat [PMID 26272509, 27188386]; ethyl methanesulfonate [PMID 23649840]; ethylbenzene [PMID 26018793]; formaldehyde [PMID 23649840]; lead(0) [PMID 19921347].
ENTPD1 is affected by methyl methanesulfonate [PMID 23649840, 26011545]; nickel atom [PMID 24768652, 25583101]; nickel sulfate [PMID 16780908]; pentanal [PMID 26079696]; simvastatin [PMID 12067895]; sodium arsenite [PMID 24570342]; testosterone enanthate [PMID 17440010]; toluene [PMID 26018793]; valproic acid [PMID 15901671, 23179753, 28001369]; xylene [PMID 26018793].